Balhimycin biosynthetic gene cluster (DoBISCUIT) (part 1 of 3)

strain DSM 5908

Genes, in cluster order
- vanS vnlS (Balhi_00010, Y16952 759-1, -): putative two-component system histidine kinase(fragment). 5.1 general function
- vanR vnlR (Balhi_00020, Y16952 1447-770, -): putative two-component system response regulator. 4.1 transcriptional regulator
  PMID 17693715: The border sequence of the balhimycin biosynthesis gene cluster from Amycolatopsis balhimycina contains bbr, encoding a StrR-like pathway-specific regulator. (J Mol Microbiol Biotechnol. , 2007) PMID 21690280: Self-resistance and cell wall composition in the glycopeptide producer Amycolatopsis balhimycina. (Antimicrob Agents Chemother. , 2011) PMID 27420548: The VanRS Homologous Two-Component System VnlRSAb of the Glycopeptide Producer Amycolatopsis balhimycina Activates Transcription of the vanHAXSc Genes in Streptomyces coelicolor, but not in A. balhimycina. (Microb Drug Resist. , 2016) Curator's comment: [PMID: 17693715](2007) vancomycinにとても似たグリコペプチド系抗生物質balhimycinの生合成gene clusterの追加報告。 新たにVanS, VanR, VanY, Bbr, Pdh, Tba, Dahpを同定している。 --- [PMID: 21690280](2011) vancomycin様グリコペプチドであるbalhimycinの生合成gene clusterにあるaccessory resistance gene orthologs vanY, vnlR(vanR), vnlS(vanS)の役割を調査している論文。 balhimycin産生A. balhimycinaでは、耐性を媒介するvanHAX genesはbalhimycin生合成clusterから2Mb離れた染色体上にある。vanHAXはbalhimycin産生開始前から恒常的に発現されていることがRT-PCR実験で確認された。 in-frame vnlR deletion mutantは、balhimycinの存在下で普通に生育することができ、wild株に匹敵するレベルのbalhimycinを産生した。よってvnlRはグリコペプチド耐性の発現に必要ではない。 また、このmutantでのvanHAX と vanYの発現レベルはwild株と同じだった。よって、vnlRはA. balhimycinaにおいてvanHAX と vanYを調節しない。 --- [PMID: 27420548](2016) 同じグループの続報。 上記論文との矛盾点には触れていない。 vnlRS(Ab)のdeletionはグリコペプチド耐性やbalhimycin産生に影響しない。 balhimycin生合成gene clusterから2Mb離れたところにあるvanHAX(Ab)の発現はVnlR(Ab)に依存しないが、VnlR(Ab)と共にclusterにあるvanY(Ab)の発現はVnlR(Ab)に依存する。 グリコペプチド非産
- vanY (Balhi_00030, Y16952 1537-2157, +): D-alanyl-D-alanine carboxypeptidase DD-carboxypeptidase. 4.4 resistance; EC 3.4.16.4
  PMID 17693715: The border sequence of the balhimycin biosynthesis gene cluster from Amycolatopsis balhimycina contains bbr, encoding a StrR-like pathway-specific regulator. (J Mol Microbiol Biotechnol. , 2007) PMID 21690280: Self-resistance and cell wall composition in the glycopeptide producer Amycolatopsis balhimycina. (Antimicrob Agents Chemother. , 2011) Curator's comment: [PMID: 17693715](2007) vancomycinにとても似たグリコペプチド系抗生物質balhimycinの生合成gene clusterの追加報告。 新たにVanS, VanR, VanY, Bbr, Pdh, Tba, Dahpを同定している。 --- [PMID: 21690280](2011) vancomycin様グリコペプチドであるbalhimycinの生合成gene clusterにあるaccessory resistance gene orthologs vanY, vnlR, vnlSの役割を調査。 VanYを過剰発現したE.coliの細胞抽出液は、diacetyl-Lys-D-Ala-D-Alaに対してかなりのDD-carboxypeptidase活性を示すが、diacetyl-Lys-D-Ala-D-Lacでは検出されなかった。よってVanYはDD-carboxypeptidase活性を持ちpeptidoglycan前駆体から末端のD-Alaを切断するが、DD-carboxyesterase活性を持たない。 vanHAX genesを誘導できるStreptomyces coelicolorでのvanYの異種性発現は、balhimycin耐性を拡大した。regulatory two-component system VanRSがないためvanHAX genesが誘導されないglycopeptide感受性mutant S.coelicolor J3201においてvanYを異種性発現しても、balhimycin耐性は与えられなかった。よってS.coelicolorにおいて、vanY単独では耐性を与えることはできず、機能的なvanHAX genesを必要とする。
- bbr (Balhi_00040, Y16952 3011-3976, +): transcriptional regulator. 4.1 transcriptional regulator
  PMID 17693715: The border sequence of the balhimycin biosynthesis gene cluster from Amycolatopsis balhimycina contains bbr, encoding a StrR-like pathway-specific regulator. (J Mol Microbiol Biotechnol. , 2007) PMID 17873036: Phosphate-controlled regulator for the biosynthesis of the dalbavancin precursor A40926. (J Bacteriol. , 2007) Curator's comment: [PMID: 17693715](2007) vancomycinにとても似たグリコペプチド系抗生物質balhimycinの生合成gene clusterの追加報告。 新たにVanS, VanR, VanY, Bbr, Pdh, Tba, Dahpを同定している。 StrR-like pathway-specific regulator Bbrを同定し、N末His-tagタンパクとして発現、精製。 Bbrはgene cluster内の自身を含む5つのpromoter領域に特異的なDNA結合を示す。 Bbrの推定コンセンサス配列はStrRのものとは異なる。 --- [PMID: 17873036](2007) glycopeptide regulators間での交差結合にBbrを使用している。 Q7WZ87のコメント参照。 Related Reference ACC Q7WZ87 NITE A4092_00100 PmId PMID 17873036: Phosphate-controlled regulator for the biosynthesis of the dalbavancin precursor A40926. (J Bacteriol. , 2007) PMID 25986904: Two Master Switch Regulators Trigger A40926 Biosynthesis in Nonomuraea sp. Strain ATCC 39727. (J Bacteriol. , 2015) Curator's comment: BLAST id80% Nonomuraea sp. ATCC 39727_dbv4 Putative regulator StrR family --- [PMID: 17873036](2007) dalbavancinの前駆体であるグリコペプチドA40926の生合成gene(dbv) clusterでコードされるDbv4は、putative helix-turn-helix DNA-binding motifを示し、S. griseusにおいてstreptomycin生合成のtranscriptional activatorであるStrRと配列が似ている。 dbv14-dbv8 and dbv30-dbv35 operonsとdbv4の発現は、リン酸によってnegativeに影響されることがRT-PCR と real-time RT-PCRにより確認された。 Dbv4をN末His-tagタンパクとして発現、精製。Dbv4とDbv4 ortholog Bbrは、dbv14 and dbv
- pdh (Balhi_00050, Y16952 4106-4981, +): putative prephenate dehydrogenase. Hpg; 2.1 modification addition of extender units; EC 1.3.1.-
  PMID 17693715: The border sequence of the balhimycin biosynthesis gene cluster from Amycolatopsis balhimycina contains bbr, encoding a StrR-like pathway-specific regulator. (J Mol Microbiol Biotechnol. , 2007) PMID 20570618: Increased glycopeptide production after overexpression of shikimate pathway genes being part of the balhimycin biosynthetic gene cluster. (Metab Eng. , 2010) Curator's comment: [PMID: 17693715](2007) vancomycinにとても似たグリコペプチド系抗生物質balhimycinの生合成gene clusterの追加報告。 新たにVanS, VanR, VanY, Bbr, Pdh, Tba, Dahpを同定している。 Pdh: prephenate dehydrogenase Zymomonas mobilisでのcyclohexadienyl dehydrogenase(prephenate dehydrogenase)/Q04983への配列相同性から名付けている。 --- [PMID: 20570618](2010) 3-deoxy-D-arabino-heptulosonate 7-phosphate synthase (dahp) と prephenate dehydrogenase (pdh)についての特徴づけ。 pdhは追加コピーによる過剰発現でも、deletion mutantでも、balhimycin産生に有意な変化は見られなかった。 Related Reference ACC Q04983 PmId PMID 7916685: ( , ) Curator's comment: BLAST id30% Zymomonas mobilis subsp. mobilis_tyrC Protein TyrC Alternative name(s): Arogenate dehydrogenase(ADH,EC 1.3.1.43) Prephenate dehydrogenase(PDH,EC 1.3.1.12) Cyclohexadienyl dehydrogenase E.coliでtyrCを発現させ、精製し、分子量や活性など見ている。ADHとPDHの活性の割合は3:1で、これらの活性は分離できない。N末にNAD+ binding domainあり。 B. subtilisやS. cerevisiaeのPDH、E.coliやE.herbicolaのbifunctional T-proteinsとはアミノ酸配列の相同性は低い。 tyrosineによるfeedback阻害は受けない。 Family/Domain FD IPR003099 Curator's comment: [IPR003099] Prephenate dehydrogenase (Domain) Molecular Function GO:0004665 prephenate dehydrogenase (NADP+) activit
- tba (Balhi_00060, Y16952 5180-7135, +): ABC transporter ATP-binding/permease protein. 4.3 transport
  PMID 17693715: The border sequence of the balhimycin biosynthesis gene cluster from Amycolatopsis balhimycina contains bbr, encoding a StrR-like pathway-specific regulator. (J Mol Microbiol Biotechnol. , 2007) PMID 17823795: The ABC transporter Tba of Amycolatopsis balhimycina is required for efficient export of the glycopeptide antibiotic balhimycin. (Appl Microbiol Biotechnol. , 2007) Curator's comment: [PMID: 17693715](2007) vancomycinにとても似たグリコペプチド系抗生物質balhimycinの生合成gene clusterの追加報告。 新たにVanS, VanR, VanY, Bbr, Pdh, Tba, Dahpを同定している。 Tba(651aa) : ABC transporter ATP-binding protein Tbaのpromoter領域にregulator Bbrが結合することが確認されている。 --- [PMID: 17823795](2007) 配列解析から、ABC-transporter様遺伝子によってコードされるTbaはexporterであると示唆された。 E. coliで発現、精製されたTbaは、ATPase活性を有する活性型であることが確認された。 tba不活化mutantは生育やグリコペプチド耐性に影響しなかったが、細胞外balhimycin濃度が減少し、細胞内balhimycin濃度は10倍高くなった。
- bpsA (Balhi_00070, Y16952 7138-16635, +): non-ribosomal peptide synthetase. 1.2 NRPS
  modules and substrates: A1 leucine; 2 beta-hydroxytyrosine(Bht); 3 asparagine
  domain order (lower case is inactive): A - PCP - C - A - PCP - E - C - A - PCP
  PMID 11932455: Nonribosomal biosynthesis of vancomycin-type antibiotics: a heptapeptide backbone and eight peptide synthetase modules. (Microbiology. , 2002) Curator's comment: balhimycin生合成gene clusterにおけるbpsA, bpsB, bpsC, bpsD, orf1の同定。 BpsAに関しては配列解析のみ。NRPSであり、3つのmodules(module 1, 2, 3)から成る。 BpsAのドメイン構造は、 module 1: A-T module 2: C-A-T-E module 3: C-A-T 各adenylation(A) domainのselectivity-conferring codeを確認している。 Related Reference ACC O52819 NITE Chlor_00030 PmId PMID 10716695: Heterologous expression in Escherichia coli of the first module of the nonribosomal peptide synthetase for chloroeremomycin, a vancomycin-type glycopeptide antibiotic. (Proc Natl Acad Sci U S A. , 2000) Curator's comment: BLAST id84% Amycolatopsis orientalis (Nocardia orientalis) PCZA363.3 chloroeremomycin clusterにおけるORF3/CepAに相当するentry. chloroeremomycinのN末AAはD-methylleucineであるが、対応するmodule 1やその近くにepimerase domainや dual condensation/epimerization domainは見られない。 ・CepA1-575 (A1-PCP1) ・CepA1-1596 (A1-PCP1-C-A2-PCP2) ・CepA1-3158 (full-length = A1-PCP1-C-A2-PCP2-E-C-A3-PCP3) をE. coliで発現、精製して実験に使用している。 CepA1-575によるATP-PPi exchange assaysで、A1 domainの特異性を調査。特異的にL-Leu と D-Leuを活性化し、L-Leuのほうが6倍好まれる。L- or D-N-methylleucineの活性化は見られない。 balhimycinでの実験結果をふまえ、Leuのメチル化はheptapeptide合成と酸化的環化の後に起こることが示された。 LeuのL→Dへのepimerizationのタイミングについても検討しているが、実験確認はしていない。transで働くE domainか、clusterの外側にあるracemaseが作用するのかもしれない。 CepA1-575をCoA and Sfpで処理するとholo型となり、これにL-Leu and ATPを加えるとL-Leuの取り込みが観察された。 CepA1-575で観察された活性は相対的に低く、CepA1-1596 と CepA1
- bpsB (Balhi_00080, Y16952 16635-28868, +): non-ribosomal peptide synthetase. 1.2 NRPS
  modules and substrates: A4 L-4-hydroxyphenylglycine(Hpg); 5 L-4-hydroxyphenylglycine(Hpg); 6 beta-hydroxytyrosine(Bht)
  domain order (lower case is inactive): C - A - PCP - E - C - A - PCP - E - C - A - PCP
  PMID 11932455: Nonribosomal biosynthesis of vancomycin-type antibiotics: a heptapeptide backbone and eight peptide synthetase modules. (Microbiology. , 2002) Curator's comment: balhimycin生合成gene clusterにおけるbpsA, bpsB, bpsC, bpsD, orf1の同定。 BpsBのドメイン構造は、 module 4: C-A-T-E module 5: C-A-T-E module 6: C-A-T 各adenylation(A) domainのselectivity-conferring codeを確認している。 bpsB disruption mutantは抗菌活性のある化合物を産生しなかった。 modules 4 and 5 は L-4-hydroxyphenylglycineを、module 6 は beta-hydroxytyrosineを活性化することが、異種性発現して得た各A domainのATP/PP(i) exchange assaysによって測定された。
- bpsC (Balhi_00090, Y16952 28888-34464, +): non-ribosomal peptide synthetase. 1.2 NRPS
  modules and substrates: A7 L-3,5-dihydroxyphenylglycine(Dpg)
  domain order (lower case is inactive): C - A - PCP - X - TE
  PMID 11932455: Nonribosomal biosynthesis of vancomycin-type antibiotics: a heptapeptide backbone and eight peptide synthetase modules. (Microbiology. , 2002) PMID 15651041: The biosynthesis of vancomycin-type glycopeptide antibiotics--a model for oxidative side-chain cross-linking by oxygenases coupled to the action of peptide synthetases. (Chembiochem. , 2005) PMID 17506888: Phylogenetic analysis of condensation domains in NRPS sheds light on their functional evolution. (BMC Evol Biol. , 2007) Curator's comment: [PMID: 11932455](2002) balhimycin生合成gene clusterにおけるbpsA, bpsB, bpsC, bpsD, orf1の同定。 BpsCのドメイン構造は、 module 7: C-A-T-C-TE adenylation(A) domainのselectivity-conferring codeを確認している。 bpsC in-frame deletion mutantは抗菌活性のある化合物を産生しなかった。 module 7 は L-3,5-dihydroxyphenylglycine(Dpg)を活性化することが、異種性発現して得たA domainのATP/PP(i) exchange assaysによって測定された。 thiolation(T) domainとthioesterase(TE) domainの間にあるC domainに似た配列に割り当てられるペプチド骨格構築での機能はない。 --- [PMID: 15651041](2005) dpgA mutantではbicyclic hexapeptide、bpsC mutantではmonocyclic hexapeptideの蓄積があることから、OxyBによるCD ring形成はBpsB_module 6からBpsC_module 7へのhexapeptideの移動中かその少し前に起こるはずだと述べている。bpsC mutantでbicyclic hexapeptideが検出されないのは、BpsCでのdeletionのせいでOxyAとNRPS複合体の間の相互作用に必須な部位がないからであると説明されうる。 また、dpgA mutantにおいて、7つめのAAとしてDpgの代わりにL-4-hydroxyphenylglycine(Hpg)を含むtricyclic heptapeptideが得られたことから、BpsCとoxygenasesはいくらかの基質寛容性を示す。 --- [PMID: 17506888](2007) NRPS C domain subtypesの系統発生関係の再構築をしている報告。 グリコペプチド系抗生物質のNRPSに含まれるC domain様区域(X*)は、2つのL-AAsの間のペプチド結合を触媒するC doma
- Balhi_00100 (Y16952 34461-34670, +): MbtH-like protein. 1.4 Other
  note: orf1
  PMID 11932455: Nonribosomal biosynthesis of vancomycin-type antibiotics: a heptapeptide backbone and eight peptide synthetase modules. (Microbiology. , 2002) PMID 16907743: The small MbtH-like protein encoded by an internal gene of the balhimycin biosynthetic gene cluster is not required for glycopeptide production. (FEMS Microbiol Lett. , 2006) PMID 21826462: Function of MbtH homologs in nonribosomal peptide biosynthesis and applications in secondary metabolite discovery. (J Ind Microbiol Biotechnol. , 2011) Curator's comment: [PMID: 11932455](2002) balhimycin生合成gene clusterにおけるbpsA, bpsB, bpsC, bpsD, orf1の同定。 配列解析のみ。orf1とそれに似たタンパクをコードする遺伝子はNRPSをコードするclusterにあり、bpsC/orf1は翻訳共役される。よって非リボソーム生合成での関与が示唆される。 --- [PMID: 16907743](2006) orf1は、ほとんどすべてのNRPS生合成gene clustersにおいて同定されるmbtH-like geneである。すべてのグリコペプチド生合成gene clustersにおいて、orf1-like geneはいつもNRPSの最後のmoduleをコードする遺伝子の下流に位置する。 orf1 deletion mutantはbalhimycin産生に影響しなかった。これはOrf1がNRPSや複合体の安定化に関与しているからか、A. balhimycina染色体上に少なくともあと2つあるOrf1-like proteinが代替しているせいかもしれない。 --- [PMID: 21826462](2011) mbtH homologsに関するレビュー。 いくつかのケースで、MbtH-like proteinsはそれらの同族ペプチドの生合成に必要とされ、非同族MbtH-like proteinsは部分的に相補的であることが示されている。 いくつかのMbtHタンパク(PacJなど)はアデニル化反応を促進することが生化学的に示されている。 orf1についても述べられ、配列解析に使用されている。 Related Reference ACC Q50EC7 PmId Curator's comment: BLAST id71% Streptomyces filamentosus (Streptomyces roseosporus)_dptG DaptomycinはA21978C family天然産物の環状lipopeptideである。 ΔdptGHIJ mutantの相補実験でdptGHIJすべての存在がA21978Cの最大産生に必要とされることから、dptGはA21978Cの生合成でプラス効果を持つようだ
- oxyA (Balhi_00110, Y16952 34782-35957, +): cytochrome P450. 2nd cross-linking D-O-E ring; 3.3 modification reduction
  note: already deposited under Y16952
  PMID 10390204: Identification and analysis of the balhimycin biosynthetic gene cluster and its use for manipulating glycopeptide biosynthesis in Amycolatopsis mediterranei DSM5908. (Antimicrob Agents Chemother. , 1999) PMID 11353482: The Biosynthesis of Vancomycin-Type Glycopeptide Antibiotics-New Insights into the Cyclization Steps This work was supported by the Deutsche Forschungsgemeinschaft (SFB 323). We thank M. Schierle, Dr. S. Stevanovic and Prof. H.-G. Rammensee for help with Edman degradation and J. Turner, Prof. B. List and Prof. D. Boger (La Jolla, USA) for discussions on the work. (Angew Chem Int Ed Engl. , 2001) PMID 12404385: The Biosynthesis of Vancomycin-Type Glycopeptide Antibiotics-The Order of the Cyclization Steps This work was supported by the Deutsche Forschungsgemeinschaft (SFB 323) and by a grant of the EU (MEGATOP, QLK3-1999-00650). R. D. S. gratefully acknowledges the support of a Feodor-Lynen Fellowship granted by the Alexander-von-Humboldt Stiftung. We thank Corina Bihlmaier and Volker Pfeifer for help with transformation and Southern hybridization, J. A. Moss (La Jolla (USA)) for critical comments on the manuscript and Prof. Dr. M. E. Maier and Prof. Dr. H.-P. Fiedler (Tubingen) for generous support. (Angew Chem Int Ed Engl. , 2001) PMID 15651041: The biosynthesis of vancomycin-type glycopeptide antibiotics--a model for oxidative side-chain cross-linking by oxygenases coupled to the action of peptide synthetases. (Chembiochem. , 2005) PMID 1673083
- oxyB (Balhi_00120, Y16952 36007-37203, +): cytochrome P450. 1st cross-linking C-O-D ring; 3.3 modification reduction
  PMID 10390204: Identification and analysis of the balhimycin biosynthetic gene cluster and its use for manipulating glycopeptide biosynthesis in Amycolatopsis mediterranei DSM5908. (Antimicrob Agents Chemother. , 1999) PMID 12404385: The Biosynthesis of Vancomycin-Type Glycopeptide Antibiotics-The Order of the Cyclization Steps This work was supported by the Deutsche Forschungsgemeinschaft (SFB 323) and by a grant of the EU (MEGATOP, QLK3-1999-00650). R. D. S. gratefully acknowledges the support of a Feodor-Lynen Fellowship granted by the Alexander-von-Humboldt Stiftung. We thank Corina Bihlmaier and Volker Pfeifer for help with transformation and Southern hybridization, J. A. Moss (La Jolla (USA)) for critical comments on the manuscript and Prof. Dr. M. E. Maier and Prof. Dr. H.-P. Fiedler (Tubingen) for generous support. (Angew Chem Int Ed Engl. , 2001) PMID 15651041: The biosynthesis of vancomycin-type glycopeptide antibiotics--a model for oxidative side-chain cross-linking by oxygenases coupled to the action of peptide synthetases. (Chembiochem. , 2005) PMID 16730832: Genetic analysis of the balhimycin (vancomycin-type) oxygenase genes. (J Biotechnol. , 2006) PMID 20337711: Genome mining in Amycolatopsis balhimycina for ferredoxins capable of supporting cytochrome P450 enzymes involved in glycopeptide antibiotic biosynthesis. (FEMS Microbiol Lett. , 2010) Curator's comment: [PMID: 10390204](1999) Amycolatopsis mediterranei DSM5908からグリコペプチド系抗生物質balhimycinの生合成に関する9,882bpのDN
- oxyC (Balhi_00130, Y16952 37353-38573, +): cytochrome P450. 3rd cross-linking AB ring; 3.3 modification reduction
  PMID 10390204: Identification and analysis of the balhimycin biosynthetic gene cluster and its use for manipulating glycopeptide biosynthesis in Amycolatopsis mediterranei DSM5908. (Antimicrob Agents Chemother. , 1999) PMID 12404385: The Biosynthesis of Vancomycin-Type Glycopeptide Antibiotics-The Order of the Cyclization Steps This work was supported by the Deutsche Forschungsgemeinschaft (SFB 323) and by a grant of the EU (MEGATOP, QLK3-1999-00650). R. D. S. gratefully acknowledges the support of a Feodor-Lynen Fellowship granted by the Alexander-von-Humboldt Stiftung. We thank Corina Bihlmaier and Volker Pfeifer for help with transformation and Southern hybridization, J. A. Moss (La Jolla (USA)) for critical comments on the manuscript and Prof. Dr. M. E. Maier and Prof. Dr. H.-P. Fiedler (Tubingen) for generous support. (Angew Chem Int Ed Engl. , 2001) PMID 15137740: Mutasynthesis of glycopeptide antibiotics: variations of vancomycin's AB-ring amino acid 3,5-dihydroxyphenylglycine. (J Am Chem Soc. , 2004) PMID 16730832: Genetic analysis of the balhimycin (vancomycin-type) oxygenase genes. (J Biotechnol. , 2006) Curator's comment: [PMID: 10390204](1999) Amycolatopsis mediterranei DSM5908からグリコペプチド系抗生物質balhimycinの生合成に関する9,882bpのDNA断片を同定。そこにoxyA-bgtfCまで7つのcomplete genesを同定した。 oxyA-Cの推定産物はcytochrome P450 monooxygenasesへの有意な配列類似を示す。 --- [PMID: 12404385](2001) oxyAと同様にoxyB, oxyCのmutantを作製し、その産物の構造から各oxygenaseの役割と順番を割り当てている。 1) OxyBによるC-O-D ring systemの形成 2) OxyAによるD-O-E ring syst